xestospongin C
Mus musculus, Comparative Toxicogenomics Database, MeSH C511704

Interactions in context:
- xestospongin C inhibits the reaction [[ENPP2 protein co-treated with Capsaicin] results in increased abundance of lysophosphatidic acid] (PMID 19014389)
- xestospongin C inhibits the reaction [Isoflurane promotes the reaction [HTT protein mutant form binds to HTT protein mutant form]] (PMID 21059370)
- xestospongin C inhibits the reaction [[adenophostin A results in increased activity of ITPR2 protein] which results in increased transport of Calcium] (PMID 15201137)

Effects on cell and tissue processes:
- xestospongin C inhibits the reaction [[4-(3-3,4-p-menthadien-(1,8)-yl)olivetol affects cellular calcium ion homeostasis] which results in increased abundance of Calcium], in Insulin-Secreting Cells, Cell Line, Intracellular Space (PMID 31054273)
- xestospongin C inhibits the reaction [4-(3-3,4-p-menthadien-(1,8)-yl)olivetol promotes the reaction [[Glucose affects cellular calcium ion homeostasis] which results in increased abundance of Calcium]], in Insulin-Secreting Cells, Cell Line, Intracellular Space (PMID 31054273)
- xestospongin C inhibits the reaction [[O-1602 compound affects cellular calcium ion homeostasis] which results in increased abundance of Calcium], in Insulin-Secreting Cells, Cell Line, Intracellular Space (PMID 31054273)
- xestospongin C inhibits the reaction [O-1602 compound promotes the reaction [[Glucose affects cellular calcium ion homeostasis] which results in increased abundance of Calcium]], in Insulin-Secreting Cells, Cell Line, Intracellular Space (PMID 31054273)
- xestospongin C inhibits the reaction [4-OH-2',3,3',4',5'-pentachlorobiphenyl results in increased regulation of cytosolic calcium ion concentration], in Neocortex, Neurons, Cells, Cultured (PMID 19924679)
